Pathway: glycine biosynthesis
Organism: Dichelobacter nodosus (strain VCS1703A)

Class: Amino-acid biosynthesis

Sub-pathway: glycine from L-serine
Step 1 of 1: Serine hydroxymethyltransferase, gene glyA (DNO_0476), UniProt A5EVR7, EC 2.1.2.1
  (6R)-5,10-methylene-5,6,7,8-tetrahydrofolate + glycine + H2O = (6S)-5,6,7,8-tetrahydrofolate + L-serine [RHEA:15481]
  Cofactors: pyridoxal 5'-phosphate
  Location: Cytoplasm
  Function: Catalyzes the reversible interconversion of serine and glycine with tetrahydrofolate (THF) serving as the one-carbon carrier. This reaction serves as the major source of one-carbon groups required for the biosynthesis of purines, thymidylate, methionine, and other important biomolecules. Also exhibits THF-independent aldolase activity toward beta-hydroxyamino acids, producing glycine and aldehydes, via a retro-aldol mechanism.
  Evidence for the pathway: by sequence model
